# CDK7

Organism: Drosophila melanogaster
Source: iPTMnet
Note: the organism is that of the substrates

Substrates (phosphorylation sites) (1):
- yki (yorkie): S146 (UniProt); PMID 31857346
